EC 3.13.1.4: 3-sulfinopropanoyl-CoA desulfinase (BRENDA)
Reaction: 3-sulfinopropanoyl-CoA + H2O = propanoyl-CoA + sulfite
Class: Hydrolases > Acting on carbon-sulfur bonds > Acting on carbon-sulfur bonds (only sub-subclass identified to date)
Synonyms: 3-sulfinopropionyl CoA desulfinase, 3-sulfinopropionyl coenzyme A desulfinase, 3-sulfinopropionyl-CoA desulfinase, 3-sulfinopropionyl-coenzyme A desulfinase, 3SP-CoA desulfinase, AcdDPN7, AcdLB400, AcdN-1, AcdTBEA6, Desulfinase
MetaCyc pathways: 3,3'-disulfanediyldipropannoate degradation; 3,3'-thiodipropanoate degradation

Wuebbeler, J.H.; Bruland, N.; Kretschmer, K.; Steinbuechel, A. Novel pathway for catabolism of the organic sulfur compound 3,3-dithiodipropionic acid via 3-mercaptopropionic acid and 3-Sulfinopropionic acid to propionyl-coenzyme A by the aerobic bacterium Tetrathiobacter mimigardefordensis strain DPN7 (2008), Appl. Environ. Microbiol., 74, 4028-4035.
Organisms: Advenella mimigardefordensis, Advenella mimigardefordensis DPN7
Natural substrates and products: 3-sulfinopropanoyl-CoA + H2O -> propanoyl-CoA + sulfite [Advenella mimigardefordensis, Advenella mimigardefordensis DPN7]
Names used: Desulfinase [Advenella mimigardefordensis]

Schürmann, M.; Deters, A.; Wübbeler, J.H.; Steinbüchel, A. A novel 3-sulfinopropionyl coenzyme A (3SP-CoA) desulfinase from Advenella mimigardefordensis strain DPN7T acting as a key enzyme during catabolism of 3,3'-dithiodipropionic acid is a member of the acyl-CoA dehydrogenase superfamily (2013), J. Bacteriol., 195, 1538-1551.
Organisms: Advenella mimigardefordensis, Advenella mimigardefordensis DPN7T
Natural substrates and products: 3-sulfinopropionyl-CoA + H2O -> propionyl-CoA + sulfite analyzed by HPLC-ESI-MS [Advenella mimigardefordensis, Advenella mimigardefordensis DPN7T]
Substrates and products: 3-sulfinopropionyl-CoA + H2O -> propionyl-CoA + sulfite analyzed by HPLC-ESI-MS [Advenella mimigardefordensis, Advenella mimigardefordensis DPN7T]; the enzyme is unable to perform a dehydrogenation, which is the usual reaction catalyzed by members of the acyl-CoA dehydrogenase superfamily; products: (not stated) [Advenella mimigardefordensis, Advenella mimigardefordensis DPN7T]
Cofactors: FAD the purified protein is yellow and contains a non-covalently bound FAD, verified by HPLC-ESI-MS analysis [Advenella mimigardefordensis]
Function: physiological function the enzyme is responsilbe for the final defulfination step during catabolism of 3,3'-dithiopropionate, a sulfur-containing substrate for biosynthensis of polythioesters, the final reaction before propionyl-CoA enters the central metabolism on the level of the methylcitric acid cycle [Advenella mimigardefordensis]
Variants: DELTAacd the mutant is defective in growth on 3,3'-dithiopropionate and 3-sulfinopropionate [Advenella mimigardefordensis]
Subunits: homotetramer 4 * 43531, calculated, 4 * 44809, His6-tag, calculated [Advenella mimigardefordensis]
Molecular weight: 43531 4 * 43531, calculated, 4 * 44809, His6-tag, calculated [Advenella mimigardefordensis]; 44809 4 * 43531, calculated, 4 * 44809, His6-tag, calculated [Advenella mimigardefordensis]; 173000 gel filtration of the native protein, indicating a homotetrameric structure, in accordance with other members of the acyl-CoA dehydrogenase superfamily, in accordance to the theoretical molecular mass of 179200 Da [Advenella mimigardefordensis]
Temperature optimum: 37 assay at [Advenella mimigardefordensis]
pI: Advenella mimigardefordensis including His6-tag, calculated 6.71 Advenella mimigardefordensis calculated 6.73 [Advenella mimigardefordensis]
Cloning: heterologously expressed in Escherichia coli BL21(DE3)/pLysS by using apET23a::acdDPN7 vector [Advenella mimigardefordensis]
Purification: His6-tagged recombinant protein [Advenella mimigardefordensis]
Application: biotechnology the enzyme is part of the 3,3'-dithiopropionate degradation pathway. The elucidation of this pathway and the identification of the genes could provide an strategy to engineer strains suitable for biotechnological production of polythioesters [Advenella mimigardefordensis]
Names used: 3SP-CoA desulfinase [Advenella mimigardefordensis]; AcdDPN7 [Advenella mimigardefordensis]
KM (mM): 0.013 3-sulfinopropionyl-CoA pH 7.4, 37°C, with a Vmax of 4.19 micromol/min*mg [Advenella mimigardefordensis]
Organism: betaproteobacterium []
kcat (1/s): 3.13 3-sulfinopropionyl-CoA pH 7.4, 37°C [Advenella mimigardefordensis]
pH Optimum: 7.4 assay at [Advenella mimigardefordensis]
kcat/KM (1/mM/s): 240.8 3-sulfinopropionyl-CoA pH 7.4, 37°C [Advenella mimigardefordensis]

Schürmann, M.; Demming, R.M.; Krewing, M,; Rose, J.; Wübbeler, J.H.; Steinbüchel A. Identification of 3-sulfinopropionyl coenzyme A (CoA) desulfinases within the acyl-CoA dehydrogenase superfamily (2014), J. Bacteriol., 196, 882-893.
Organisms: Advenella mimigardefordensis, Advenella mimigardefordensis DPN7, Cupriavidus necator, Cupriavidus necator N-1, Paraburkholderia xenovorans, Variovorax paradoxus, Variovorax paradoxus TBEA6
Natural substrates and products: 3-sulfinopropionyl-CoA + H2O -> propionyl-CoA + sulfite [Cupriavidus necator, Variovorax paradoxus, Paraburkholderia xenovorans, Advenella mimigardefordensis, Advenella mimigardefordensis DPN7, Cupriavidus necator N-1, Variovorax paradoxus TBEA6]
Substrates and products: 3-sulfinopropionyl-CoA + H2O -> propionyl-CoA + sulfite (tested in a continuous spectrophotometric assay) [Cupriavidus necator, Variovorax paradoxus, Paraburkholderia xenovorans, Advenella mimigardefordensis, Advenella mimigardefordensis DPN7, Cupriavidus necator N-1, Variovorax paradoxus TBEA6]; shows high amino acid sequence similarity of acyl-CoA dehydrogenases, but no dehydrogenation activity of acyl-CoA thioesters (butyryl-CoA, isobutyryl-CoA, and valeryl-CoA) is observed [Cupriavidus necator, Variovorax paradoxus, Paraburkholderia xenovorans, Advenella mimigardefordensis, Advenella mimigardefordensis DPN7, Cupriavidus necator N-1, Variovorax paradoxus TBEA6]
Cofactors: FAD (tightly bound) [Cupriavidus necator, Variovorax paradoxus, Paraburkholderia xenovorans, Advenella mimigardefordensis]
KM: 0.013 mM for 3-sulfinopropionyl-CoA (pH 7.4, 37°C, with a Vmax of 4.19 micromol/min*mg) [Advenella mimigardefordensis]; 0.027 mM for 3-sulfinopropionyl-CoA (pH 7.4, 37°C, with a Vmax of 1.58 micromol/min*mg) [Paraburkholderia xenovorans]; 0.052 mM for 3-sulfinopropionyl-CoA (pH 7.4, 37°C, with a Vmax of 3.47 micromol/min*mg) [Variovorax paradoxus]; 0.078 mM for 3-sulfinopropionyl-CoA (pH 7.4, 37°C, with a Vmax of 6.1 micromol/min*mg) [Cupriavidus necator]
kcat: 1.1 s-1 for 3-sulfinopropionyl-CoA (pH 7.4, 37°C) [Paraburkholderia xenovorans]; 2.5 s-1 for 3-sulfinopropionyl-CoA (pH 7.4, 37°C) [Variovorax paradoxus]; 3.1 s-1 for 3-sulfinopropionyl-CoA (pH 7.4, 37°C) [Advenella mimigardefordensis]; 4.4 s-1 for 3-sulfinopropionyl-CoA (pH 7.4, 37°C) [Cupriavidus necator]
kcat/KM: 41.7 mM-1 s-1 for 3-sulfinopropionyl-CoA (pH 7.4, 37°C) [Paraburkholderia xenovorans]; 48.5 mM-1 s-1 for 3-sulfinopropionyl-CoA (pH 7.4, 37°C) [Variovorax paradoxus]; 57 mM-1 s-1 for 3-sulfinopropionyl-CoA (pH 7.4, 37°C) [Cupriavidus necator]; 240.8 mM-1 s-1 for 3-sulfinopropionyl-CoA (pH 7.4, 37°C) [Advenella mimigardefordensis]
Subunits: homotetramer [Advenella mimigardefordensis]; tri- or tetramer [Cupriavidus necator, Variovorax paradoxus, Paraburkholderia xenovorans]
Molecular weight: 140000 Da (experimentyl, gel filtration) [Paraburkholderia xenovorans]; 157000 Da (experimental, gel filtration) [Cupriavidus necator, Variovorax paradoxus]; 172000 Da (theoretical, calculated) [Paraburkholderia xenovorans]; 173000 Da (experimental, gel filtarion) [Advenella mimigardefordensis]; 174000 Da (theoretical, calculated) [Variovorax paradoxus]; 175000 Da (theoretical, calculated) [Cupriavidus necator, Advenella mimigardefordensis]
pH range: 7.4 (assay at) [Cupriavidus necator, Variovorax paradoxus, Paraburkholderia xenovorans, Advenella mimigardefordensis]
Temperature optimum: 30 °C (assay at) [Cupriavidus necator, Variovorax paradoxus, Paraburkholderia xenovorans, Advenella mimigardefordensis]
pI: 6.7 (calculated) [Advenella mimigardefordensis]; 7.9 [Cupriavidus necator]; 8.5 [Variovorax paradoxus]; 8.8 [Paraburkholderia xenovorans]
Cloning: heterologously expressed in Escherichia coli BL21 [Cupriavidus necator, Variovorax paradoxus, Paraburkholderia xenovorans, Advenella mimigardefordensis]
Purification: recombinant protein [Cupriavidus necator, Variovorax paradoxus, Paraburkholderia xenovorans, Advenella mimigardefordensis]
Names used: 3-sulfinopropionyl CoA desulfinase [Cupriavidus necator, Variovorax paradoxus, Paraburkholderia xenovorans, Advenella mimigardefordensis]; 3-sulfinopropionyl coenzyme A desulfinase [Cupriavidus necator, Variovorax paradoxus, Paraburkholderia xenovorans, Advenella mimigardefordensis]; 3SP-CoA desulfinase [Cupriavidus necator, Variovorax paradoxus, Paraburkholderia xenovorans, Advenella mimigardefordensis]; AcdDPN7 [Advenella mimigardefordensis]; AcdLB400 [Paraburkholderia xenovorans]; AcdN-1 [Cupriavidus necator]; AcdTBEA6 [Variovorax paradoxus]

Schuermann, M.; Meijers, R.; Schneider, T.R.; Steinbuechel, A.; Cianci, M. 3-Sulfinopropionyl-coenzyme A (3SP-CoA) desulfinase from Advenella mimigardefordensis DPN7(T): crystal structure and function of a desulfinase with an acyl-CoA dehydrogenase fold (2015), Acta Crystallogr. Sect. D, 71, 1360-1372.
Organisms: Advenella mimigardefordensis, Advenella mimigardefordensis DPN7T
Protein: acd (K4L7X3) [Advenella mimigardefordensis, Advenella mimigardefordensis DPN7T]
Reaction and mechanism: 3-sulfinopropanoyl-CoA + H2O = propanoyl-CoA + sulfite (reaction mechanism, residues Arg84, Asp88 and Gln246 side chains and the isoalloxazine ring of FAD define the enzymatic environment for the desulfination reaction. FAD is not involved in electron transfer during the reaction, essential role of Arg84 in catalysis. The enzymatic reaction might progress with hydrogen-bond formation and charge transfer between the guanidinium cation of Arg84 and 3-sulfinopropanoyl-CoA, which would favour nucleophilic attack of a water molecule on the S atom of the sulfino group) [Advenella mimigardefordensis]
Natural substrates and products: 3-sulfinopropanoyl-CoA + H2O -> propanoyl-CoA + sulfite [Advenella mimigardefordensis, Advenella mimigardefordensis DPN7T]
Substrates and products: the enzyme does not show any dehydrogenase activity [Advenella mimigardefordensis, Advenella mimigardefordensis DPN7T]
Cofactors: FAD (the enzyme is a tetramer with each subunit containing one flavin adenine dinucleotide (FAD) molecule, binding structure, overview. FAD is not involved in electron transfer during the reaction) [Advenella mimigardefordensis]
KM: 0.013 mM for 3-sulfinopropanoyl-CoA (recombinant His6-tagged wild-type enzyme, pH 7.4, 30°C) [Advenella mimigardefordensis]; 0.019 mM for 3-sulfinopropanoyl-CoA (recombinant His6-tagged mutant Q246E, pH 7.4, 30°C) [Advenella mimigardefordensis]
kcat: 3.13 s-1 for 3-sulfinopropanoyl-CoA (recombinant His6-tagged wild-type enzyme, pH 7.4, 30°C) [Advenella mimigardefordensis]; 3.93 s-1 for 3-sulfinopropanoyl-CoA (recombinant His6-tagged mutant Q246E, pH 7.4, 30°C) [Advenella mimigardefordensis]
kcat/KM: 203.2 mM-1 s-1 for 3-sulfinopropanoyl-CoA (recombinant His6-tagged mutant Q246E, pH 7.4, 30°C) [Advenella mimigardefordensis]; 237.2 mM-1 s-1 for 3-sulfinopropanoyl-CoA (recombinant His6-tagged wild-type enzyme, pH 7.4, 30°C) [Advenella mimigardefordensis]
Specific activity: 4.19 µmol/min/mg (purified recombinant His6-tagged wild-type enzyme, pH 7.4, 30°C) [Advenella mimigardefordensis]; 5.26 µmol/min/mg (purified recombinant His6-tagged mutant Q246E, pH 7.4, 30°C) [Advenella mimigardefordensis]
Function: evolution (the apoenzyme structure shows that AcdDPN7 belongs to the acyl-CoA dehydrogenase superfamily fold) [Advenella mimigardefordensis]; metabolism (the enzyme catalyzes the key step in the the 3,3'-dithiodipropionic acid (DTDP) catabolic pathway, overview) [Advenella mimigardefordensis]; Arg84 is a key residue in the desulfination reaction, the guanidinium group of the arginine is essential for desulfination, modelling of the enzyme-substrate complex, overview. Structure-function analysis and active site structure determination, modeling of substrate binding. The Arg84, Asp88 and Gln246 side chains and the isoalloxazine ring of FAD define the enzymatic environment for the desulfination reaction [Advenella mimigardefordensis]; physiological function (the enzyme catalyzes sulfur abstraction from 3-sulfinopropionyl-CoA, a key step during the catabolism of 3,3'-dithiodipropionic acid) [Advenella mimigardefordensis]
Variants: Q246E (site-directed mutagenesis, substrate specificity of the mutant) [Advenella mimigardefordensis]; R84K (site-directed mutagenesis, the mutant shows a complete loss of enzymatic activity) [Advenella mimigardefordensis]
Subunits: tetramer [Advenella mimigardefordensis]
pH optimum: 7.4 (assay at) [Advenella mimigardefordensis]
Temperature optimum: 30 °C (assay at) [Advenella mimigardefordensis]
Crystal structure: purified recombinant apoenzyme and enzyme in complex with the CoA moiety from the substrate analogue succinyl-CoA, hanging drop vapour diffusion, mixing of 0.002 ml of 10 mg/ml protein in 50 mM Tris-HCl, pH 7.4, with 0.002 ml of reservoir solution containing 0.1 M Bis-Tris, pH 6.5, and 5-20% PEG 3350, in the absence or presence of 4 mM succinyl-CoA, X-ray diffraction structure determination and analysis at 1.89 A and 2.30 A resolution, respectively, molecular replacement using the monomer of an acyl-CoA dehydrogenase (Acd) from Thermus thermophilus HB8 as search model [Advenella mimigardefordensis]
Cloning: recombinant expression of His6-tagged wild-type and mutant enzymes in Escherichia coli strain BL21 (DE3) pLysS [Advenella mimigardefordensis]
Purification: recombinant His6-tagged wild-type and mutant enzymes from Escherichia coli strain BL21 (DE3) pLysS by nicke affinity chromatography and gel filtration [Advenella mimigardefordensis]
Names used: 3-sulfinopropionyl-coenzyme A desulfinase [Advenella mimigardefordensis]; 3SP-CoA desulfinase [Advenella mimigardefordensis]; AcdDPN7 [Advenella mimigardefordensis]